Relations of Homo sapiens MIR4480 in Comparative Toxicogenomics Database, through Pathway Commons

MIR4480 is affected by sodium arsenite [PMID 28972549].